Text mining of the figure suggests these Homo sapiens genes: ARG1, MAFK, PLG, RAC1

Caption: Schematic representation of Tie2 (Tie2 tyrosine kinase receptor) structure and Ang-1-Tie2 signallingsignaling. Ang-1 binding to Tie2 leads to dimerization and autophosphorylation of Tie2. Several effector molecules are recruited and activated, leading to downstream signallingsignaling. Several downstream signallingsignaling molecules have been identified. Tie2 signals primarily through the PI3-kinase (phosphatidylinositol 3-kinase) pathway. However, Tie2 can also activate other molecules, such as Grb2 (growth factor receptor-bound protein 2), ABIN-2 (A20-binding inhibitor of NF-κB-2), SHP2 (Src homology 2 (SH2)-containing protein tyrosine phosphatase), STATs (Signal transducer and activator of transcriptions), Shc-A (Src homology 2 domain containing protein), and Dok-R (Downstream-of-kinase-related protein) to elicit various downstream effects.
Paper: Intra and extravascular transmembrane signalling of angiopoietin-1-Tie2 receptor in health and disease. T Makinde, et al. J Cell Mol Med. 2008 Jun;12(3):810-828. PMC4401129, F1
Pathway figure: Tie2 (Tie2 tyrosine kinase receptor) structure and Ang-1-Tie2 signallingsignaling
